iAF692: Citric Acid Cycle
Organism: Methanosarcina barkeri str. Fusaro
6 reactions and 10 genes.

- Fumarate + H2O ⇌ L-Malate in the cytosol. Fumarase (EC 4.2.1.2), encoded by Mbar_A0425 or (Mbar_A2417 and Mbar_A2418).
- L-Malate + NAD+ ⇌ H+ + NADH + Oxaloacetate in the cytosol. Malate dehydrogenase (EC 1.1.1.37, 1.1.1.299), encoded by Mbar_A0309.
- Acetyl-CoA + H2O + Oxaloacetate → Citrate + CoA + H+ in the cytosol. Citrate synthase (EC 2.3.3.16, 2.3.3.1, 2.3.3.3), encoded by Mbar_A0715.
- Citrate ⇌ Isocitrate in the cytosol. Aconitate hydratase (EC 4.2.1.3), encoded by Mbar_A0714.
- Isocitrate + NADP+ ⇌ 2-Oxoglutarate + CO2 + NADPH in the cytosol. Isocitrate dehydrogenase (NADP) (EC 1.1.1.42), encoded by Mbar_A0623 or MBd1561.
- 2-Oxoglutarate + CoA + 2 Ferredoxin (oxidized) 2[4Fe-4S] ⇌ CO2 + 2 Ferredoxin (reduced) 2[4Fe-4S] + H+ + Succinyl-CoA in the cytosol. OORr, encoded by Mbar_A2215 and Mbar_A2214.